Methylnitrosourea
Bos taurus, Comparative Toxicogenomics Database, MeSH D008770

Interactions in context:
- [Estradiol co-treated with Progesterone] inhibits the reaction [GH1 protein results in increased susceptibility to Methylnitrosourea] (PMID 15528971)
- GH1 protein results in increased susceptibility to Methylnitrosourea (PMID 15528971)
